Organism: Homo sapiens

Regulation collected from pathway and interaction resources:
1. CASP6 (Caspase-6) acts on [this gene product] [HPRD, HPRD-phos; PMID 12052891]
2. CASP8 (Caspase-8) acts on [this gene product] [HPRD, HPRD-phos; PMID 12052891]
3. MAPK1 (Mitogen-activated protein kinase 1) inhibits [this gene product] [KEGG, SIGNOR, iPTMnet; PMID 15788406]
4. MAPK3 (Mitogen-activated protein kinase 3) inhibits [this gene product] [SIGNOR, iPTMnet; PMID 15788406]
5. Signalling regulators without a cited paper, each inhibits [this gene product]: EPHB2, MAPK8 [KEGG]
6. Signalling regulators without a cited paper, each activates [this gene product]: NTS [Wang]
7. SP1 (Transcription factor Sp1) induces transcription of [this gene product] [ExTRI, NTNU.Curated, ReMap, SIGNOR, TFactS, DoRothEA confidence D; PMID 10216289, 10744779, 12794070, 15247247, 16157598, 16484221, 17384411, 20096375]
8. ETS1 (Protein C-ets-1) induces transcription of [this gene product] [ExTRI, NTNU.Curated; PMID 12642588, 16157598, 19168148]
9. ELK3 (ETS domain-containing protein Elk-3) induces transcription of [this gene product] [ExTRI, NTNU.Curated; PMID 16157598, 19168148]
10. SP3 (Transcription factor Sp3) induces transcription of [this gene product] [ExTRI, SIGNOR; PMID 10744779, 12584202]
11. TEAD2 (Transcriptional enhancer factor TEF-4) induces transcription of [this gene product] [ExTRI, GEREDB, NTNU.Curated, ReMap, DoRothEA confidence D; PMID 11279002, 12642588]
12. E2F1 (Transcription factor E2F1) induces transcription of [this gene product] [GEREDB, PAZAR, TFactS, DoRothEA confidence D; PMID 20096375]
13. ETS2 (Protein C-ets-2) induces transcription of [this gene product] [ExTRI, GEREDB, NTNU.Curated; PMID 19168148]
14. SP2 (Transcription factor Sp2) represses transcription of [this gene product] [GOA, SIGNOR; PMID 10744779]
15. SREBF1 (Sterol regulatory element-binding protein 1) induces transcription of [this gene product] [TFactS; PMID 11483628]
16. SREBF2 (Sterol regulatory element-binding protein 2) induces transcription of [this gene product] [TFactS; PMID 11483628]
17. ZNF143 (Zinc finger protein 143) induces transcription of [this gene product] [TRRUST, DoRothEA confidence D; PMID 14702349]
18. ZNF76 (Zinc finger protein 76) induces transcription of [this gene product] [TRRUST, DoRothEA confidence D; PMID 14702349]
19. Cleavage at Asp28 by CASP6 [HPRD; PMID 12052891]; CASP8 [HPRD; PMID 12052891]
20. Phosphorylation at Ser315 by MAPK1 [SIGNOR; PMID 15788406]; MAPK3 [SIGNOR; PMID 15788406]
21. Binding partners, no direction known: PCYT1B [HINT, HuRI; PMID 33961781]; VKORC1L1 [HINT, HuRI, IntAct; PMID 33961781, 32296183]

Intercellular roles and location: intracellular

Target: PCYT1A
Identifier: P49585
Protein name: Choline-phosphate cytidylyltransferase A